Organism: Mycobacterium avium (strain 104)

Sub-pathway: S-adenosyl-L-methionine from L-methionine
Step 1 of 1: S-adenosylmethionine synthase, gene metK (MAV_3382), UniProt A0QI26, EC 2.5.1.6
  L-methionine + ATP + H2O = S-adenosyl-L-methionine + phosphate + diphosphate [RHEA:21080]
  Cofactors: Mg(2+), K(+)
  Location: Cytoplasm
  Evidence for the pathway: by sequence model

Pathway: S-adenosyl-L-methionine biosynthesis (amino-acid biosynthesis) in Mycobacterium avium (strain 104).
